Organism: Bacillus subtilis 168
Source: SubtiWiki

Genes in order:
1. yxjJ (BSU_38930): unknown
2. yxjI (BSU_38940): unknown

Repressed by: degU
Sigma factor: sigB

Operon: yxjJ to yxjI operon
